# FGF8
Type: protein
Organism: Homo sapiens
Identifier: P55075
Protein name: Fibroblast growth factor 8

Curated causal relations that act on it:
1. EN1 (Homeobox protein engrailed-1) represses the expression of FGF8 by transcriptional regulation.
  Evidence (PMID 10026229; Mus musculus, CCE cell): Our results in ES cells suggest that Engrailed inhibits Fgf8 expression in the absence of Pbx1. We identified single Engrailed- and Pbx-binding sites in the Fgf8 intron that inhibit expression of Fgf8 in mouse ES cells, but that together can allow full Fgf8 expression. Our data support the model that Engrailed heterodimerized with Pbx might activate transcription, while Engrailed or Pbx proteins alone might repress transcription
2. EN2 (Homeobox protein engrailed-2) represses the expression of FGF8 by transcriptional regulation.
  Evidence (PMID 10026229; Mus musculus, CCE cell): Our results in ES cells suggest that Engrailed inhibits Fgf8 expression in the absence of Pbx1. We identified single Engrailed- and Pbx-binding sites in the Fgf8 intron that inhibit expression of Fgf8 in mouse ES cells, but that together can allow full Fgf8 expression.
3. GLI3 (Transcription activator GLI3) down-regulates the quantity of FGF8 by transcriptional regulation.
  Evidence (PMID 12435361; Mus musculus): Whereas Fgf8 expression was almost absent in Shh-/- mutants, it was up-regulated in Gli3-/-;Shh-/- double mutants, suggesting that SHH is not required for Fgf8 induction, and that GLI3 normally represses Fgf8 independently of SHH
4. PBX1 (Pre-B-cell leukemia transcription factor 1) represses the expression of FGF8 by transcriptional regulation.
  Evidence (PMID 10026229; Mus musculus, CCE cell): Our results in ES cells suggest that Engrailed inhibits Fgf8 expression in the absence of Pbx1. We identified single Engrailed- and Pbx-binding sites in the Fgf8 intron that inhibit expression of Fgf8 in mouse ES cells, but that together can allow full Fgf8 expression. Our data support the model that Engrailed heterodimerized with Pbx might activate transcription, while Engrailed or Pbx proteins alone might repress transcription
5. PBX2 (Pre-B-cell leukemia transcription factor 2) represses the expression of FGF8 by transcriptional regulation.
  Evidence (PMID 10026229; Mus musculus, CCE cell): Our results in ES cells suggest that Engrailed inhibits Fgf8 expression in the absence of Pbx1. We identified single Engrailed- and Pbx-binding sites in the Fgf8 intron that inhibit expression of Fgf8 in mouse ES cells, but that together can allow full Fgf8 expression. Our data support the model that Engrailed heterodimerized with Pbx might activate transcription, while Engrailed or Pbx proteins alone might repress transcription
6. PBX3 (Pre-B-cell leukemia transcription factor 3) represses the expression of FGF8 by transcriptional regulation.
  Evidence (PMID 10026229; Mus musculus, CCE cell): Our results in ES cells suggest that Engrailed inhibits Fgf8 expression in the absence of Pbx1. We identified single Engrailed- and Pbx-binding sites in the Fgf8 intron that inhibit expression of Fgf8 in mouse ES cells, but that together can allow full Fgf8 expression. Our data support the model that Engrailed heterodimerized with Pbx might activate transcription, while Engrailed or Pbx proteins alone might repress transcription
7. PBX4 (Pre-B-cell leukemia transcription factor 4) represses the expression of FGF8 by transcriptional regulation.
  Evidence (PMID 10026229; Mus musculus, CCE cell): Our results in ES cells suggest that Engrailed inhibits Fgf8 expression in the absence of Pbx1. We identified single Engrailed- and Pbx-binding sites in the Fgf8 intron that inhibit expression of Fgf8 in mouse ES cells, but that together can allow full Fgf8 expression. Our data support the model that Engrailed heterodimerized with Pbx might activate transcription, while Engrailed or Pbx proteins alone might repress transcription